ppm1f (ZFIN:ZDB-GENE-051128-2)
GO-CAM causal activity model. Organism: Danio rerio.

Annotated activities:
- ppm1f acts causally upstream of or within protein dephosphorylation [PMID 19527677]
- ppm1f has phosphoprotein phosphatase activity [PMID 19527677]